very-long-chain 3-oxoacyl-CoA reductase
EC 1.1.1.330
Class: Oxidoreductases > Acting on the CH-OH group of donors > With NAD+ or NADP+ as acceptor
Systematic name: (3R)-3-hydroxyacyl-CoA:NADP+ oxidoreductase
Also called: very-long-chain 3-ketoacyl-CoA reductase; very-long-chain beta-ketoacyl-CoA reductase; KCR (gene name); IFA38 (gene name)

Reaction:
- a very-long-chain (3R)-3-hydroxyacyl-CoA + NADP+ = a very-long-chain 3-oxoacyl-CoA + NADPH + H+

Reactions in KEGG:
- 3-Oxostearoyl-CoA + NADPH + H+ <=> 3-Hydroxyoctadecanoyl-CoA + NADP+ (R07759)
- Very-long-chain (3R)-3-hydroxyacyl-CoA + NADP+ <=> Very-long-chain 3-oxoacyl-CoA + NADPH + H+ (R10826)

Substrates:
- very-long-chain (3R)-3-hydroxyacyl-CoA; NADP+

Products:
- very-long-chain 3-oxoacyl-CoA; NADPH; H+

Pathways:
- Fatty acid elongation (map00062)
- Biosynthesis of unsaturated fatty acids (map01040)
- Metabolic pathways (map01100)
- Biosynthesis of secondary metabolites (map01110)

Comment:
- The second component of the elongase, a microsomal protein complex responsible for extending palmitoyl-CoA and stearoyl-CoA (and modified forms thereof) to very-long-chain acyl CoAs. The enzyme is active with substrates with chain length of C16 to C34, depending on the species. cf. EC 2.3.1.199, very-long-chain 3-oxoacyl-CoA synthase, EC 4.2.1.134, very-long-chain (3R)-3-hydroxyacyl-[acyl-carrier protein] dehydratase, and EC 1.3.1.93, very-long-chain enoyl-CoA reductase.

Orthologs:
- 17beta-estradiol 17-dehydrogenase / very-long-chain 3-oxoacyl-CoA reductase (HSD17B12, KAR, K10251): human HSD17B12; budding yeast IFA38; Arabidopsis KCR2, KCR1

History:
- EC 1.1.1.330 created 2012

References:
- Beaudoin F et al. A Saccharomyces cerevisiae gene required for heterologous fatty acid elongase activity encodes a microsomal beta-keto-reductase. J Biol Chem 277:11481-8 (2002) PMID:11792704
- Han G et al. The Saccharomyces cerevisiae YBR159w gene encodes the 3-ketoreductase of the microsomal fatty acid elongase. J Biol Chem 277:35440-9 (2002) PMID:12087109
- Beaudoin F et al. Functional characterization of the Arabidopsis beta-ketoacyl-coenzyme A reductase candidates of the fatty acid elongase. Plant Physiol 150:1174-91 (2009) PMID:19439572
